kaempferol 3-O-sophoroside
Homo sapiens, Comparative Toxicogenomics Database, MeSH C064309

Kaempferol 3-O-sophoroside results in decreased susceptibility to protein:
- HMGB1 (PMID 22178603)

Interactions in context:
- kaempferol 3-O-sophoroside inhibits the reaction [HMGB1 protein results in increased expression of ICAM1 protein] (PMID 22178603)
- kaempferol 3-O-sophoroside inhibits the reaction [HMGB1 protein results in increased expression of SELE protein] (PMID 22178603)
- kaempferol 3-O-sophoroside inhibits the reaction [HMGB1 protein results in increased expression of TLR2 protein] (PMID 22178603)
- kaempferol 3-O-sophoroside inhibits the reaction [HMGB1 protein results in increased expression of TLR4 protein] (PMID 22178603)
- kaempferol 3-O-sophoroside inhibits the reaction [HMGB1 protein results in increased expression of VCAM1 protein] (PMID 22178603)
- kaempferol 3-O-sophoroside inhibits the reaction [Lipopolysaccharides results in increased secretion of HMGB1 protein] (PMID 22178603)
